Organism: Drosophila willistoni (Fruit fly)

Member: Ubiquinone biosynthesis protein COQ4 homolog, mitochondrial, gene GK18052, UniProt B4N6G2, EC 4.1.1.130
  a 4-hydroxy-3-methoxy-5-(all-trans-polyprenyl)benzoate + H(+) = a 2-methoxy-6-(all-trans-polyprenyl)phenol + CO2 [RHEA:81179]
  Cofactors: Zn(2+)
  Location: Mitochondrion inner membrane; Peripheral membrane protein; Matrix side
  Function: Lyase that catalyzes the C1-decarboxylation of 4-hydroxy-3-methoxy-5-(all-trans-polyprenyl)benzoic acid into 2-methoxy-6-(all-trans-polyprenyl)phenol during ubiquinone biosynthesis.
  Evidence for the pathway: by sequence model

Pathway: ubiquinone biosynthesis (cofactor biosynthesis) in Drosophila willistoni (Fruit fly).
